Pathway figure: Increased translocation of antigens to endosomes and TLR4 mediated endosomal recruitment of TAP contribute to nicotine augmented cross-presentation
Paper: Increased translocation of antigens to endosomes and TLR4 mediated endosomal recruitment of TAP contribute to nicotine augmented cross-presentation. Yan Yan Wang, et al. Oncotarget. 2016 Jun 21;7(25):38451-38466. PMC5122403, F8
Text mining of the figure suggests these Homo sapiens genes: TLR4, MYD88, IRAK4, MTOR

Caption: The up-regulation of MR and TLR4, which was achieved via PI3K-Akt-mTOR-p70S6 pathway, lead to the endosomal translocation of internalized antigens, and the endosomal recruitment of TAP via TLR4-MyD88-IRAK4 signal, respectively. Increased translocations of internalized antigens toward endosomes, together with the endosomal recruitment of TAP, facilitate α7 nAChR activation-increased cross-presentation and subsequent cross-priming.
